RHEA:43004: O-carbamoyl-L-serine + H(+) = 2-aminoprop-2-enoate + NH4(+) + CO2

Left side:
- O-carbamoyl-L-serine [O-carbamoyl-L-serine zwitterion]: CHEBI:57594; formula C4H8N2O4, charge 0; SMILES NC(=O)OC[C@H]([NH3+])C(=O)[O-]
- H(+) [hydron]: CHEBI:15378; formula H, charge 1; SMILES [H+]
Right side:
- 2-aminoprop-2-enoate [2-ammonioprop-2-enoate]: CHEBI:76565; formula C3H5NO2, charge 0; SMILES C=C([NH3+])C(=O)[O-]
- NH4(+) [ammonium]: CHEBI:28938; formula H4N, charge 1; SMILES [NH4+]
- CO2 [carbon dioxide]: CHEBI:16526; formula CO2, charge 0; SMILES O=C=O
Reaction SMILES (left to right): NC(=O)OC[C@H]([NH3+])C(=O)[O-].[H+]>>C=C([NH3+])C(=O)[O-].[H][N+]([H])([H])[H].O=C=O
Status: approved, chemically balanced.
Cross-references: MetaCyc RXN-15580
Comment: RHEA:43004 part of RHEA:15445

Literature: PMID:4761084
